# NONO-PGR complex

Organism: Homo sapiens
Source: CORUM
Cell line: T47D cells
Purification: coimmunoprecipitation; gst pull down
Reference: PMID 19423654

Formation of the NONO-PGR complex is progesterone-independent.

Subunits (2):
- NONO (non-POU domain containing octamer binding): Non-POU domain-containing octamer-binding protein
- PGR (progesterone receptor): Progesterone receptor

Synonyms: NONO-PRB complex; p54nrb-PGR complex
Functions: nucleus; negative regulation of DNA-templated transcription; cellular response to progesterone stimulus
Drugs: Using luciferase reporter gene experiments in SHM cells and HEK293 cells, it was shown that progesterone increases the activity of the NONO-PGR complex (PMID: 19423654). However, NONO is an inhibitor of the PGR transactivation activity.
